Pathway figure: Epidermal growth factor receptor signaling along with co-activated other receptor tyrosine kinases
Paper: Oncogenic fingerprint of epidermal growth factor receptor pathway and emerging epidermal growth factor receptor blockade resistance in colorectal cancer. Zain A Sobani, et al. World J Clin Oncol. 2016 Oct 10;7(5):340-351. PMC5056326, Figure 1
Text mining of the figure suggests these Homo sapiens genes: EGFR, PTEN, KRAS, PIK3CA, BRAF, MTOR

Caption: Epidermal growth factor receptor signaling along with co-activated other receptor tyrosine kinases. EGFR: Epidermal growth factor receptor; PIK3CA: Phosphatidylinositol 3-kinase; mTOR: Mechanistic target of rapamycin.
